Organism: Bacillus subtilis 168
Source: SubtiWiki

Genes in order:
1. yojE (BSU_19480): unknown
2. yoyC (BSU_19479): unknown
3. yojF (BSU_19470): unknown
4. bshB2 (BSU_19460): N-acetylglucosamin-malate deacetylase

Sigma factor: sigA

Operon: yojE to bshB2 operon
